# stage IV sporulation protein FB
KEGG ortholog K06402
Symbol: spoIVFB
EC: 3.4.24.-

## Functional classification
KEGG Orthology (KO) > Brite Hierarchies > Protein families: metabolism > Peptidases and inhibitors
Peptidases and inhibitors > Metallo peptidases > Family M50: S2P protease family

## Genes in model organisms
Bacillus subtilis subsp. subtilis 168: spoIVFB

## Cross-references
COG: COG1994

## References
Dong TC and Cutting SM. The PDZ domain of the SpoIVB transmembrane signaling protein enables cis-trans interactions involving multiple partners leading to the activation of the pro-sigmaK processing complex in Bacillus subtilis. J Biol Chem 279:43468-78 (2004) doi:10.1074/jbc.M407048200
